Regulon: metJ regulon
Species: Escherichia coli str. K-12 substr. MG1655
Database: Abasy Atlas
Regulator gene: b3938, DNA-binding transcriptional repressor MetJ

Repressed targets (15):
- metR (b3828), MetR: strong evidence
- folE (b2153), GTP cyclohydrolase I monomer: strong evidence
- metQ (b0197), L-methionine / D-methionine ABC transporter - periplasmic binding protein: weak evidence
- ahpF (b0606), AhpF component: weak evidence
- ahpC (b0605), alkyl hydroperoxide reductase, AhpC component: weak evidence
- yeiB (b2152), conserved inner membrane protein: strong evidence
- metB (b3939), MetB: weak evidence
- metC (b3008), MetC: strong evidence
- metA (b4013), homoserine O-succinyltransferase: strong evidence
- metF (b3941), 5,10-methylenetetrahydrofolate reductase: strong evidence
- metE (b3829), cobalamin-independent homocysteine transmethylase: strong evidence
- metK (b2942), methionine adenosyltransferase: weak evidence
- metI (b0198), L-methionine / D-methionine ABC transporter - membrane subunit: weak evidence
- metN (b0199), L-methionine / D-methionine ABC transporter - ATP binding subunit: weak evidence
- metL (b3940), MetL: weak evidence
